Pathway: GDP-D-glycero-alpha-D-manno-heptose biosynthesis
Organism: Mycobacterium bovis (strain ATCC BAA-935 / AF2122/97)

Class: Nucleotide-sugar biosynthesis

Sub-pathway: GDP-D-glycero-alpha-D-manno-heptose from D-glycero-alpha-D-manno-heptose 7-phosphate
Step 2 of 3: D-glycero-alpha-D-manno-heptose-1,7-bisphosphate 7-phosphatase, gene gmhB (BQ2027_MB0118), UniProt Q7U2U1, EC 3.1.3.83
  D-glycero-alpha-D-manno-heptose 1,7-bisphosphate + H2O = D-glycero-alpha-D-manno-heptose 1-phosphate + phosphate [RHEA:28522]
  Cofactors: Mg(2+), Zn(2+)
  Location: Cytoplasm
  Function: Converts the D-glycero-alpha-D-manno-heptose 1,7-bisphosphate intermediate into D-glycero-alpha-D-manno-heptose 1-phosphate by removing the phosphate group at the C-7 position.
